BQ 22-708
Rattus norvegicus, Comparative Toxicogenomics Database, MeSH C014926

BQ 22-708 results in increased activity of protein:
- Ren (PMID 7018762)
